Curated chemical-gene interactions, Comparative Toxicogenomics Database
Organism: Mus musculus

The compound results in increased expression of mRNA:
- Il1b, Il6, Tnf (PMID 24244327)

The compound results in increased expression of protein:
- Il1b, Il6, Tnf (PMID 24244327)

The compound results in increased degradation of protein:
- Nfkbia (PMID 24244327)

Interactions in context:
- 3-(4-methylphenylsulfonyl)-2-propenenitrile inhibits the reaction [the compound results in increased expression of IL1B protein] (PMID 24244327)
- the compound inhibits the reaction [Lipopolysaccharides results in increased expression of IL1B mRNA] (PMID 24244327)
- the compound inhibits the reaction [Lipopolysaccharides results in increased expression of IL1B protein] (PMID 24244327)
- 3-(4-methylphenylsulfonyl)-2-propenenitrile inhibits the reaction [the compound results in increased expression of IL6 protein] (PMID 24244327)
- the compound inhibits the reaction [Lipopolysaccharides results in increased expression of IL6 mRNA] (PMID 24244327)
- the compound inhibits the reaction [Lipopolysaccharides results in increased expression of IL6 protein] (PMID 24244327)
- 3-(4-methylphenylsulfonyl)-2-propenenitrile inhibits the reaction [the compound results in increased degradation of NFKBIA protein] (PMID 24244327)
- 3-(4-methylphenylsulfonyl)-2-propenenitrile inhibits the reaction [the compound results in increased expression of TNF protein] (PMID 24244327)
- the compound inhibits the reaction [Lipopolysaccharides results in increased expression of TNF mRNA] (PMID 24244327)
- the compound inhibits the reaction [Lipopolysaccharides results in increased expression of TNF protein] (PMID 24244327)

Compound: yu ping feng san (MeSH C506362)
